MNXR181591: alcohol dehydrogenase [NAD(P)+]

Reaction: NADH (MNXM10) + neoabietadienal (MNXM165010) + H(+) (MNXM1) = neoabietadienol (MNXM165011) + NAD(+) (MNXM8)
Mass and charge balanced.
Compounds:
- NADH (MNXM10; chebi:57945), C21H27N7O14P2, charge -2, SMILES NC(=O)C1=CN([C@@H]2O[C@H](COP(=O)([O-])OP(=O)([O-])OC[C@H]3O[C@@H](N4C=NC5=C4N=CN=C5N)[C@H](O)[C@@H]3O)[C@@H](O)[C@H]2O)C=CC1
- neoabietadienal (MNXM165010; metacycM:CPD-8711), C20H30O, charge 0, SMILES CC(C)=C1C=C2CCC3[C@](C)(CCC[C@@]3(C)C=O)[C@H]2CC1
- H(+) (MNXM1; mnx:PROTON), H, charge 1, SMILES [H+]
- neoabietadienol (MNXM165011; metacycM:CPD-8709), C20H32O, charge 0, SMILES CC(C)=C1C=C2CCC3[C@](C)(CO)CCC[C@]3(C)[C@H]2CC1
- NAD(+) (MNXM8; chebi:57540), C21H26N7O14P2, charge -1, SMILES NC(=O)C1=CC=C[N+]([C@@H]2O[C@H](COP(=O)([O-])OP(=O)([O-])OC[C@H]3O[C@@H](N4C=NC5=C4N=CN=C5N)[C@H](O)[C@@H]3O)[C@@H](O)[C@H]2O)=C1
EC numbers: 1.1.1.71 (alcohol dehydrogenase [NAD(P)(+)])

The same reaction in each source database:
- ModelSEED rxn36265 (alcohol dehydrogenase [NAD(P)+]; ALCOHOL-DEHYDROGENASE-NADP+-RXN.c.metaexp.CPD-8709_CPD-8711_NAD_NADH; alcohol dehydrogenase [NAD(P)]; alcohol:NAD(P)+ oxidoreductase; aldehyde reductase (NADPH/NADH); retinal reductase): NAD + neoabietadienol = NADH + H+ + neoabietadienal
